PHOSPHO-ENVZ (cpd29503) in ModelSEED biochemistry

Formed in:
- ATP + ENVZ-MONOMER <=> ADP + PHOSPHO-ENVZ (rxn27848)
Consumed in:
- OMPR-MONOMER + PHOSPHO-ENVZ <=> ENVZ-MONOMER + PHOSPHO-OMPR (rxn28764)